Source: MetaCyc pathway diagram

Processes:
1. coniferaldehyde + H+ + O2 + NADPH => H2O + NADP+ + 5-hydroxy-coniferaldehyde
   catalysed by: Fah1
2. SAM + 5-hydroxy-coniferaldehyde => H+ + sinapaldehyde + SAH
   catalysed by: COMT
3. H2O + NADP+ + sinapaldehyde => 2 H+ + NADPH + sinapate
   catalysed by: hydroxycinnamaldehyde dehydrogenase
4. H2O + coniferaldehyde + NAD(P)+ => NAD(P)H + ferulate + 2 H+
   catalysed by: hydroxycinnamaldehyde dehydrogenase

This is the pathway ferulate and sinapate biosynthesis

Identifier: PWY-5168
